Pyrimidine biosynthesis
Type: phenotype
Organism: Homo sapiens
Identifier: SIGNOR-PH187

Curated causal relations that act on it:
1. CAD (Multifunctional protein CAD) up-regulates the activity of Pyrimidine biosynthesis (phenotype) (indirect).
  Evidence (PMID 15096496; Homo sapiens): The CPSase activity of CAD is the major locus of control of de novo pyrimidine biosynthesis
2. CPS1 (Carbamoyl-phosphate synthase [ammonia], mitochondrial) up-regulates the activity of Pyrimidine biosynthesis (phenotype) (indirect).
  Evidence (PMID 15096496; Homo sapiens): CPSase catalyzes the rate-limiting step in de novo pyrimidine biosynthesis and, as discussed below, controls the flux through the pathway